# HBV HBe to TLR2/4-NFKB signaling pathway
KEGG network element N00557, Homo sapiens
Type: Pathogen

Definition:
C -| TIRAP

Steps:
Step 1: C inhibits TIRAP.

Perturbants:
K23129 (C)  C; HBV capsid protein

Genes:
TIRAP; TIR domain containing adaptor protein (GeneID 114609)

Network maps:
Hepatocellular carcinoma (nt06263)
Hepatitis B virus (HBV) (nt06162)

Pathways:
Hepatitis B (hsa05161)

Diseases:
Hepatocellular carcinoma (H00048)

References:
Revill P and Yuan Z. New insights into how HBV manipulates the innate immune response to establish acute and persistent infection. Antivir Ther 18:1-15 (2013) doi:10.3851/IMP2542
Walsh R and Locarnini S. Hepatitis B precore protein: pathogenic potential and therapeutic promise. Yonsei Med J 53:875-85 (2012) doi:10.3349/ymj.2012.53.5.875
Lang T et al. The hepatitis B e antigen (HBeAg) targets and suppresses activation of the toll-like receptor signaling pathway. J Hepatol 55:762-9 (2011) doi:10.1016/j.jhep.2010.12.042
